MNXR166045: reaction in the MetaNetX namespace

Reaction: NADH (MNXM10) + H(+) (MNXM1) + FMN-N(5)-oxide (MNXM747794) = FMN (MNXM1364148) + NAD(+) (MNXM8) + H2O (WATER)
Mass and charge balanced.
Compounds:
- NADH (MNXM10; chebi:57945), C21H27N7O14P2, charge -2, SMILES NC(=O)C1=CN([C@@H]2O[C@H](COP(=O)([O-])OP(=O)([O-])OC[C@H]3O[C@@H](N4C=NC5=C4N=CN=C5N)[C@H](O)[C@@H]3O)[C@@H](O)[C@H]2O)C=CC1
- H(+) (MNXM1; mnx:PROTON), H, charge 1, SMILES [H+]
- FMN-N(5)-oxide (MNXM747794; chebi:144890), C17H18N4O10P, charge -3, SMILES CC1=C(C)C=C2C(=C1)N(C[C@H](O)[C@H](O)[C@H](O)COP(=O)([O-])[O-])C1=NC(=O)[N-]C(=O)C1=[N+]2[O-]
- FMN (MNXM1364148; chebi:58210), C17H18N4O9P, charge -3, SMILES CC1=C(C)C=C2C(=C1)N=C1C(=O)[N-]C(=O)N=C1N2C[C@H](O)[C@H](O)[C@H](O)COP(=O)([O-])[O-]
- NAD(+) (MNXM8; chebi:57540), C21H26N7O14P2, charge -1, SMILES NC(=O)C1=CC=C[N+]([C@@H]2O[C@H](COP(=O)([O-])OP(=O)([O-])OC[C@H]3O[C@@H](N4C=NC5=C4N=CN=C5N)[C@H](O)[C@@H]3O)[C@@H](O)[C@H]2O)=C1
- H2O (WATER; mnx:WATER), H2O, charge 0, SMILES [H]O[H]

The same reaction in each source database:
- MetaCyc RXN-20706: FMN + NAD+ + H2O <= FMN-N5-oxide + NADH + H+
- Rhea 19761: FMN-N(5)-oxide + NADH + H(+) = FMN + NAD(+) + H2O
